Pathway figure: Dynamic mRNA and miRNA expression analysis in response to intermuscular bone development of blunt snout bream (Megalobrama amblycephala)
Paper: Dynamic mRNA and miRNA expression analysis in response to intermuscular bone development of blunt snout bream (Megalobrama amblycephala). Shi-Ming Wan, et al. Sci Rep. 2016;6:31050. PMC4971466, Figure 4
Automatic matches of the figure's words to Homo sapiens gene names (unchecked): SMAD1, SMAD4, IFNG, SMURF2, SMURF1, SKP1, DAXX, RHOA

Caption: Red rectangles represent active gene expression. Green areas represent key signaling pathways and factors involved in the osteoclast differentiation.
